MNXR150636: pentalenene,reduced ferredoxin:oxygen 13-oxidoreductase

Reaction: pentalenene + 2 a reduced ferredoxin [iron-sulfur] cluster + 2 H(+) + O2 = 2 an oxidized ferredoxin [iron-sulfur] cluster + Pentalen-13-ol + H2O
Mass and charge balanced.
Compounds:
- pentalenene (MNXM1585; chebi:17251), C15H24, charge 0, SMILES CC1=C[C@@H]2CC(C)(C)C[C@@]23[C@H](C)CC[C@@H]13
- a reduced ferredoxin [iron-sulfur] cluster (MNXM169; metacycM:Reduced-ferredoxins), Fe2S2*8, charge 1, SMILES [*][*][Fe+2]1([*][*])[S-2][Fe+3]([*][*])([*][*])[S-2]1
- H(+) (MNXM1; mnx:PROTON), H, charge 1, SMILES [H+]
- O2 (MNXM735438; chebi:15379), O2, charge 0, SMILES O=O
- an oxidized ferredoxin [iron-sulfur] cluster (MNXM178; metacycM:Oxidized-ferredoxins), Fe2S2*8, charge 2, SMILES [*][*][Fe+3]1([*][*])[S-2][Fe+3]([*][*])([*][*])[S-2]1
- Pentalen-13-ol (MNXM733312; keggC:C19938), C15H24O, charge 0, SMILES C[C@@H]1CC[C@H]2C(CO)=C[C@@H]3CC(C)(C)CC132
- H2O (WATER; mnx:WATER), H2O, charge 0, SMILES [H]O[H]
EC numbers: 1.14.15.32 (pentalenene oxygenase)

The same reaction in each source database:
- KEGG R09812 (pentalenene,reduced ferredoxin:oxygen 13-oxidoreductase): Pentalenene + 2 Reduced ferredoxin + 2 H+ + Oxygen <=> Pentalen-13-ol + 2 Oxidized ferredoxin + H2O
